Cytidine deaminase (CDA, UniProt E1BNY1)

Organism: not recorded
EC: 3.5.4.5

Function
This enzyme scavenges exogenous and endogenous cytidine and 2'-deoxycytidine for UMP synthesis.

Reactions catalysed
Deoxycytidine + Water => Deoxyuridine + Ammonia